Organism: Homo sapiens

Regulation collected from pathway and interaction resources:
1. ATM (Serine-protein kinase ATM) acts on [this gene product] [SPIKE; PMID 17525332]

Intercellular roles and location: intracellular

Target: TIGD4
Identifier: Q8IY51
Protein name: Tigger transposable element-derived protein 4